References for The Pleurotolysin Pore-forming (Pleurotolysin) Family (TC 1.C.97)

Berne, S., I. Krizaj, F. Pohleven, T. Turk, P. Macek, and K. Sepcić. (2002). Pleurotus and Agrocybe hemolysins, new proteins hypothetically involved in fungal fruiting. Biochim. Biophys. Acta. 1570: 153-159.
Berne, S., K. Sepcić, G. Anderluh, T. Turk, P. Macek, and N. Poklar Ulrih. (2005). Effect of pH on the pore forming activity and conformational stability of ostreolysin, a lipid raft-binding protein from the edible mushroom Pleurotus ostreatus. Biochemistry 44: 11137-11147.
Berne, S., L. Lah, and K. Sepcić. (2009). Aegerolysins: structure, function, and putative biological role. Protein. Sci. 18: 694-706.
Bhat HB., Ishitsuka R., Inaba T., Murate M., Abe M., Makino A., Kohyama-Koganeya A., Nagao K., Kurahashi A., Kishimoto T., Tahara M., Yamano A., Nagamune K., Hirabayashi Y., Juni N., Umeda M., Fujimori F., Nishibori K., Yamaji-Hasegawa A., Greimel P. and Kobayashi T. (2015). Evaluation of aegerolysins as novel tools to detect and visualize ceramide phosphoethanolamine, a major sphingolipid in invertebrates. FASEB J. 29(9):3920-34.
Lukoyanova, N., S.C. Kondos, I. Farabella, R.H. Law, C.F. Reboul, T.T. Caradoc-Davies, B.A. Spicer, O. Kleifeld, D.A. Traore, S.M. Ekkel, I. Voskoboinik, J.A. Trapani, T. Hatfaludi, K. Oliver, E.M. Hotze, R.K. Tweten, J.C. Whisstock, M. Topf, H.R. Saibil, and M.A. Dunstone. (2015). Conformational Changes during Pore Formation by the Perforin-Related Protein Pleurotolysin. PLoS Biol 13: e1002049.
Milijaš Jotić, M., A. Panevska, I. Iacovache, R. Kostanjšek, M. Mravinec, M. Skočaj, B. Zuber, A. Pavšič, J. Razinger, &.#.3.5.2.;. Modic, F. Trenti, G. Guella, and K. Sepčić. (2021). Dissecting Out the Molecular Mechanism of Insecticidal Activity of Ostreolysin A6/Pleurotolysin B Complexes on Western Corn Rootworm. Toxins (Basel) 13:.
Ota, K., M. Butala, G. Viero, M. Dalla Serra, K. Sepčić, and P. Maček. (2014). Fungal MACPF-like proteins and aegerolysins: bi-component pore-forming proteins? Subcell Biochem 80: 271-291.
Panevska, A., G. Glavan, A. Jemec Kokalj, V. Kukuljan, T. Trobec, M.C. Žužek, M. Vrecl, D. Drobne, R. Frangež, and K. Sepčić. (2021). Effects of Bioinsecticidal Aegerolysin-Based Cytolytic Complexes on Non-Target Organisms. Toxins (Basel) 13:.
Sakurai, N., J. Kaneko, Y. Kamio, and T. Tomita. (2004). Cloning, expression, and pore-forming properties of mature and precursor forms of pleurotolysin, a sphingomyelin-specific two-component cytolysin from the edible mushroom Pleurotus ostreatus. Biochim. Biophys. Acta. 1679: 65-73.
Schlumberger S., Kristan KC., Ota K., Frangez R., Molgomicron J., Sepcic K., Benoit E. and Macek P. (2014). Permeability characteristics of cell-membrane pores induced by ostreolysin A/pleurotolysin B, binary pore-forming proteins from the oyster mushroom. FEBS Lett. 588(1):35-40.
Shibata, T., M. Kudou, Y. Hoshi, A. Kudo, N. Nanashima, and K. Miyairi. (2010). Isolation and characterization of a novel two-component hemolysin, erylysin A and B, from an edible mushroom, Pleurotus eryngii. Toxicon 56: 1436-1442.
Tomita, T., K. Noguchi, H. Mimuro, F. Ukaji, K. Ito, N. Sugawara-Tomita, and Y. Hashimoto. (2004). Pleurotolysin, a novel sphingomyelin-specific two-component cytolysin from the edible mushroom Pleurotus ostreatus, assembles into a transmembrane pore complex. J. Biol. Chem. 279: 26975-26982.